Identification and engineering of a UDP-rhamnosyltransferase from Trillium tschonoskii for heterologous biosynthesis of polyphyllin Ⅱ in yeast
Identification and engineering of a UDP-rhamnosyltransferase from Trillium tschonoskii for heterologous biosynthesis of polyphyllin Ⅱ in yeast. Yuxin Yang, et al. Biodes Res. 2025 Dec;7(4). PMC13109326, F1

Biosynthetic pathways of polyphyllin
